Tricarboxylic acid cycle in Acidiphilium cryptum (strain JF-5)

Class: Carbohydrate metabolism

Sub-pathway: succinate from succinyl-CoA (ligase route)
Step 1 of 1: Succinate--CoA ligase [ADP-forming] subunit beta, gene sucC (Acry_1625), UniProt A5FYZ9, EC 6.2.1.5
  succinyl-CoA + ADP + phosphate => succinate + ATP + CoA [RHEA:17661]
  succinyl-CoA + GDP + phosphate => GTP + succinate + CoA [RHEA:22120]
  Cofactors: Mg(2+)
  Evidence for the pathway: by sequence model
